Reaction: NADH + (2E)-geranial = (+)-neomenthol + NAD(+)
Not balanced or not checked.

The same reaction in each source database:
- ModelSEED: NAD + (+)-Neomenthol = NADH + 3 H+ + Geranial

Names: alcohol dehydrogenase [NAD(P)+]; ALCOHOL-DEHYDROGENASE-NADP+-RXN.c.metaexp.CPD-1905_GERANIAL_NAD_NADH; alcohol dehydrogenase [NAD(P)]; alcohol:NAD(P)+ oxidoreductase; aldehyde reductase (NADPH/NADH); retinal reductase; alcohol dehydrogenase [NAD(P)(+)]
EC numbers: 1.1.1.71 (alcohol dehydrogenase [NAD(P)(+)])
Source identifiers: ModelSEED rxn36023
MetaNetX MNXR181358
